Methylglyoxal degradation in Photorhabdus laumondii subsp. laumondii (strain DSM 15139 / CIP 105565 / TT01) (Photorhabdus luminescens subsp. laumondii)

Class: Secondary metabolite metabolism

Sub-pathway: (R)-lactate from methylglyoxal
Step 2 of 2: Hydroxyacylglutathione hydrolase, gene gloB (plu0940), UniProt Q7N809, EC 3.1.2.6
  an S-(2-hydroxyacyl)glutathione + H2O = a 2-hydroxy carboxylate + glutathione + H(+) [RHEA:21864]
  Cofactors: Zn(2+)
  Evidence for the pathway: by sequence model
